paxilline
Rattus norvegicus, Comparative Toxicogenomics Database, MeSH C048220

Interactions in context:
- KCNMA1 protein affects the susceptibility to paxilline (PMID 22226998)

Effects on cell and tissue processes:
- KCNMA1 protein affects the reaction [paxilline affects regulation of potassium ion transport], in Aorta, Thoracic, Myocytes, Smooth Muscle (PMID 22226998)
- paxilline affects regulation of potassium ion transport, in Aorta, Thoracic, Myocytes, Smooth Muscle (PMID 22226998)
- paxilline inhibits the reaction [naringenin inhibits the reaction [Phenylephrine results in increased vasoconstriction]], in Aorta (PMID 34411564)
